MNXR204335: reaction in the MetaNetX namespace

Reaction: nonanedioate [side 1] = nonanedioate [side 2]
Mass and charge balanced. Transport between compartments.
Compounds:
- nonanedioate (MNXM731023; chebi:78208), C9H14O4, charge -2, SMILES O=C([O-])CCCCCCCC(=O)[O-]

The same reaction in each source database:
- VMH C08261te: Azelaic acid [cytosol] => Azelaic acid [extracellular]
